Reaction: (3S)-3-Hydroxyacyl-CoA <-> H2O + trans-2,3-Didehydroacyl-CoA (SABIO-RK)